PTPRZ1 (protein tyrosine phosphatase, receptor-type, Z polypeptide 1)
Signalling relations curated in SPIKE. Organism: Homo sapiens.

- Interacts with: ERBB2 [PMID 19167335]; WAS [PMID 19167335]; PTN (IP) [PMID 16713569]; MDK (IP) [PMID 16713569]; PTPRZ1 [PMID 15978577]; PTPRZ1 [PMID 15978577]